MNXR204578: reaction in the MetaNetX namespace

Reaction: FADH2 + N-acylsphingosine = FAD + dihydroceramide
Not balanced or not checked.

The same reaction in each source database:
- VMH DHCRD2: dihydroceramide + Flavin adenine dinucleotide oxidized => N-acylsphingosine + Flavin adenine dinucleotide reduced
